# SNARE complex (Stx4, Vamp2, Snap23)

Organism: Mus musculus
Source: CORUM
Cell line: pancreas
Purification: affinity chromatography technologies
Reference: PMID 15363411

SNARE (N-ethylmaleimide-sensitive factor attachment protein receptor) complexes are responsible for membrane fusion in the secretory pathway.

Subunits (3):
- Snap23 (synaptosomal-associated protein 23): Synaptosomal-associated protein 23 
- Stx4a (syntaxin 4A (placental)): Syntaxin-4
- Vamp2 (vesicle-associated membrane protein 2): Vesicle-associated membrane protein 2

Functions: vesicle fusion; synaptic vesicle transport; synaptic vesicle exocytosis
